LINC00572 (Homo sapiens): relations recorded in Comparative Toxicogenomics Database

LINC00572 is affected by formaldehyde [PMID 27664576].